PKCE action in transformed cells
A cancer-associated, genome protective programme engaging PKCε. Peter J. Parker, et al. Adv Biol Regul. 2020 Dec;78:100759. PMC7689578, F2

PKCε action in transformed cells. The Topo2-dependent arrest in G2 is indicated diagrammatically in the context of a normal cell cycle. The switch to a PKCε-dependent pathway (red) occurs in cells failing to arrest (see text). This leads to a series of delays under the control of PKCε as indicated. These are implemented by distinct mechanisms (see text for a more detailed discussion). Resolution of non-disjunction stress enables the maintenance of chromosomal integrity and the completion of division; failure to resolve produces division failure and/or chromosome damage. (For interpretation of the references to colour in this figure legend, the reader is referred to the Web version of this article.)

Possible Homo sapiens genes, matched automatically to the figure's text: PRKCA, PRKCE, PRKCG, PRKCH, PRKCQ, PRKCB, PRKCD, PRKCI, PRKCZ, PRKD3, ADCY10, YWHAQ
